Curated chemical-gene interactions, Comparative Toxicogenomics Database
Organism: Rattus norvegicus

Interactions in context:
- [CYP2D6 protein results in increased metabolism of Lithocholic Acid] which results in increased chemical synthesis of the compound (PMID 18039809)

Effects on cell and tissue processes:
- [[Isoniazid co-treated with Vitamin B 6] results in increased bile acid metabolic process] which results in increased abundance of the compound, in Liver (PMID 32673658)
- [Isoniazid results in increased bile acid metabolic process] which results in increased abundance of the compound, in Liver (PMID 32673658)
- [Isoniazid results in increased bile acid metabolic process] which results in increased abundance of the compound, in Serum (PMID 32673658)
- [pyridoxal isonicotinoyl hydrazone results in increased bile acid metabolic process] which results in increased abundance of the compound, in Liver (PMID 32673658)
- [Tobramycin affects bile acid metabolic process] which results in increased metabolism of the compound, in Feces (PMID 36074177)
- [Vitamin B 6 results in increased bile acid metabolic process] which results in increased abundance of the compound, in Liver (PMID 32673658)
- [Troglitazone results in decreased bile acid secretion] which results in increased abundance of the compound, in Serum (PMID 29146462)
- [Acetaminophen affects lipid metabolic process] which results in decreased abundance of the compound, in Plasma (PMID 32479839)
- [bromobenzene affects lipid metabolic process] which results in decreased abundance of the compound, in Plasma (PMID 32479839)

Compound: hyodeoxycholic acid (MeSH C010471)
